A biochemical reaction

[Equation]
S-Methyl-5-thio-D-ribulose 1-phosphate <=> S-Methyl-1-thio-D-xylulose 5-phosphate

[Compounds]
S-Methyl-5-thio-D-ribulose 1-phosphate (C04582, C6H13O7PS)
S-Methyl-1-thio-D-xylulose 5-phosphate (C22359, C6H13O7PS)

[Pathways]
Cysteine and methionine metabolism (map00270)
Metabolic pathways (map01100)

The reaction described above: S-methyl-5-thio-D-ribulose 1-phosphate 1,3-isomerase
KEGG reaction R12718

[Enzymes]
S-methyl-5-thioribulose 1-phosphate isomerase (EC 5.3.3.23)

[Orthologs]
S-methyl-5-thioribulose 1-phosphate isomerase (rlp, K25035)
